# VDR (vitamin D receptor) (part 2 of 2)

Organism: Homo sapiens
Source: CollecTRI2
Regulator class: DNA-binding transcription factor
Content: signed links from curated resources and from text mining of abstracts (ExTRI2); counts in brackets are statements of an increase or a decrease

Repressed targets, continued:
- IL36A (interleukin 36 alpha): ExTRI2; PMID 30674716
- PARP1 (poly(ADP-ribose) polymerase 1): ExTRI2; PMID 34393753
- IL2: ExTRI2, TRRUST, CytReg (2 up, 6 down); PMID 7565732, 9553089, 20236616
- MKI67: ExTRI2; PMID 21836023
- RARB: ExTRI2, NTNU Curated; PMID 10224118, 16181625
- NANOG: ExTRI2; PMID 23097629
- NES (nestin): ExTRI2; PMID 35526529
- CDK2: ExTRI2; PMID 28465245
- SREBF1: ExTRI2; PMID 21209008
- MIR802: ExTRI2; PMID 30074824, 30813930
- ATP6AP2: ExTRI2, GEREDB (0 up, 2 down); PMID 19008907
- MMP7: ExTRI2; PMID 27895587
- FN1: ExTRI2 (0 up, 2 down); PMID 8867808, 33942213, 17928826
- SPHK1: ExTRI2; PMID 37984747
- LPIN1: ExTRI2; PMID 27245430
- KCNN4: ExTRI2 (0 up, 2 down); PMID 32520608
- SHBG: ExTRI2; PMID 21082232
- SMO: ExTRI2; PMID 21814234
- DMP1: ExTRI2 (1 up, 1 down); PMID 24334408, 26276370, 29377305
- INSIG2 (insulin induced gene 2): ExTRI2 (1 up, 1 down); PMID 15528275, 26694996, 36895943
- S100A8: ExTRI2; PMID 22782502, 20227497
- HR: ExTRI2, NTNU Curated (1 up, 2 down); PMID 18266815, 24190897
- NFKB1: ExTRI2; PMID 21420936
- MAP1LC3A: ExTRI2 (1 up, 1 down); PMID 32299030, 34781081
- IER3 (immediate early response 3): ExTRI2, GEREDB; PMID 12032839
- SMAD7: ExTRI2; PMID 25809484
- HAMP: ExTRI2, NTNU Curated (0 up, 2 down); PMID 24204002
- CYP27B1: ExTRI2, GOA, GEREDB (6 up, 19 down); PMID 17250953, 15934135, 31001917, 21932165, 20304060, 15869926, 9295274, 21307571 and 18 more
- CYBB: ExTRI2; PMID 29410737, 27428295
- MMP2: ExTRI2 (1 up, 2 down); PMID 17275288, 21300024, 22932684
- HNF4A: ExTRI2; PMID 24239508
- DSG1: ExTRI2 (2 up, 1 down); PMID 31561249
- APP: ExTRI2 (2 up, 2 down); PMID 22306846, 34959925, 8709321, 34953963
- IL9: ExTRI2 (1 up, 1 down); PMID 31932499, 34087410, 9421488
- IGFBP3: ExTRI2, TRRUST, TFactS, DoRothEA_A (4 up, 3 down); PMID 23770368, 14963110, 20855290, 18212051, 32379895, 23713684, 17519354
- BMP2: ExTRI2, NTNU Curated (3 up, 4 down); PMID 23620751, 24468523, 25823394, 21842277
- CDKN3: ExTRI2 (1 up, 2 down); PMID 16109139, 17999998
- FASLG: ExTRI2; PMID 11801650
- TLR4: ExTRI2; PMID 9626998, 29281615
- C5AR1 (complement C5a receptor 1): ExTRI2 (0 up, 3 down); PMID 37667858
- KEAP1: ExTRI2; PMID 34890768
- IL23R (interleukin 23 receptor): ExTRI2; PMID 25809484
- CSF2: ExTRI2, GEREDB, NTNU Curated (0 up, 7 down); PMID 9553089, 10330159
- EREG: ExTRI2; PMID 23744764
- CXCL6: ExTRI2, CytReg; PMID 24250750
- NR1H3: ExTRI2; PMID 17054913
- CYP7A1: ExTRI2, HTRI, TRRUST, NTNU Curated, DoRothEA_A (2 up, 12 down); PMID 19106115, 20371703, 17054913, 24365583, 30419252, 22235657
- SFRP2: ExTRI2 (0 up, 3 down); PMID 17212358
- SOCS1: ExTRI2 (1 up, 1 down); PMID 28146070, 24103701, 23436936
- DKK4: ExTRI2, TRRUST (0 up, 2 down); PMID 18408752, 19035286
- SLC34A3: ExTRI2 (2 up, 2 down); PMID 23652552, 21057807
- WSPAR: ExTRI2; PMID 30180922
- FASN: ExTRI2 (1 up, 1 down); PMID 32045698, 18845643
- PTH: ExTRI2, TRRUST, NTNU Curated, DoRothEA_A (5 up, 32 down); PMID 17095575, 7489414, 9717845, 20558332, 21169421, 24376526, 19692484, 10571682 and 55 more
- IL17F: ExTRI2; PMID 25809484
- IFNG (interferon gamma): ExTRI2, CytReg (2 up, 4 down); PMID 9808170, 25612733, 30813930, 28736298, 17397543
- EGFR: ExTRI2, HTRI, TRRUST, DoRothEA_A (0 up, 4 down); PMID 21458521, 16087726, 15218361, 31001917, 25212605, 11967012
- DKK1: ExTRI2 (0 up, 4 down); PMID 17212358, 26008979, 36652457
- PTGS1: ExTRI2; PMID 32909857
- IL18: ExTRI2 (0 up, 2 down); PMID 16517748, 34887675
- NOS2 (nitric oxide synthase 2): ExTRI2 (1 up, 5 down); PMID 23624519, 22093484, 8823440, 31783150
- PDIA3: ExTRI2 (0 up, 2 down); PMID 30508318, 32565249
- CCND1: ExTRI2 (1 up, 4 down); PMID 21816960, 37046222, 23026511, 27526034, 26008979, 25416412
- SP7: ExTRI2 (3 up, 2 down); PMID 25823394, 24468523, 22028889, 24891508
- CASP3: ExTRI2; PMID 36908130
- SOX2: ExTRI2 (0 up, 2 down); PMID 32900990, 32316697
- MIR122: ExTRI2; PMID 33656264
- PPARGC1A: ExTRI2 (0 up, 2 down); PMID 8090451, 27245430
- IL6: ExTRI2, TRRUST, CytReg (7 up, 13 down); PMID 11050002, 23240054, 26322890, 24188043, 31381163, 38205185, 21482732, 23671281 and 10 more
- PLEKHG6 (pleckstrin homology and RhoGEF domain containing G6): ExTRI2; PMID 31988071
- NR0B2: ExTRI2 (0 up, 3 down); PMID 24365583, 30419252
- NR4A2: ExTRI2; PMID 24661536
- CCNA2: ExTRI2; PMID 37604222
- MSTN: ExTRI2 (2 up, 2 down); PMID 26340892, 28122601, 26895008
- ACTA1: ExTRI2; PMID 24821711
- RPS6: ExTRI2; PMID 28122601
- PYCARD: ExTRI2; PMID 36845152
- RELB: ExTRI2 (1 up, 6 down); PMID 17367745, 14507914, 16239345
- CASP1: ExTRI2 (1 up, 3 down); PMID 36845152, 33259938, 35833522
- HAVCR2: ExTRI2; PMID 35318258
- FGFBP1: ExTRI2; PMID 24938357, 23104116
- IL4 (interleukin 4): ExTRI2 (1 up, 3 down); PMID 30260469, 29444238, 21948983
- AGTR1: ExTRI2, GEREDB (0 up, 2 down); PMID 19008907, 22267242
- AGTRAP (angiotensin II receptor associated protein): ExTRI2 (0 up, 4 down); PMID 28069388
- MMP12 (matrix metallopeptidase 12): ExTRI2; PMID 21300024
- SHH: ExTRI2 (0 up, 3 down); PMID 25445917, 21814234
- NLRP6: ExTRI2 (1 up, 1 down); PMID 36845152
- GPX3: ExTRI2 (2 up, 1 down); PMID 36583727
- TIGIT: ExTRI2; PMID 35318258
- MAPK1: ExTRI2; PMID 36280140
- UCP1: ExTRI2, TRRUST, NTNU Curated (0 up, 8 down); PMID 23906633, 26429395, 19176352, 26488808, 31669589
- HMGCR (3-hydroxy-3-methylglutaryl-CoA reductase): ExTRI2; PMID 26694996
- UCP2: ExTRI2 (0 up, 3 down); PMID 12223452, 31669589, 19176352
- DKKL1: ExTRI2; PMID 24190897
- BAX: ExTRI2; PMID 21298063
- PTHLH: ExTRI2, NTNU Curated (2 up, 10 down); PMID 16243370, 9099905, 21402056, 21664243, 24777663, 8663213, 9556566, 34612843 and 6 more
- IBSP: ExTRI2; PMID 9541257, 7646464, 8761475
- TRAF2: ExTRI2; PMID 37604222
- LCN2 (lipocalin 2): ExTRI2 (1 up, 1 down); PMID 28256614, 24939880
- EDN1: ExTRI2; PMID 35282351
- BIRC5: ExTRI2; PMID 30923017
- BECN1 (beclin 1): ExTRI2 (0 up, 2 down); PMID 31361973, 25365634
- ARG1: ExTRI2, GEREDB (2 up, 1 down); PMID 17551101, 31783150
- FOLH1: ExTRI2, GEREDB (0 up, 3 down); PMID 18247401
- CXCL8: ExTRI2, TRRUST, CytReg, GEREDB (3 up, 8 down); PMID 9431991, 24250750, 19107880, 24661536, 29865262, 24188043, 20386089
- SOSTDC1 (sclerostin domain containing 1): ExTRI2 (0 up, 2 down); PMID 24190897, 22782502, 20227497
- SREBF2: ExTRI2; PMID 21209008, 19429425
- SERPINA6: ExTRI2; PMID 8645609
- SQSTM1: ExTRI2; PMID 32896533
- CTNNB1: ExTRI2 (1 up, 15 down); PMID 37046222, 24239508, 24821711, 34852178, 26008979, 20043299, 26820714, 35099410 and 7 more
- VCAM1: ExTRI2 (0 up, 2 down); PMID 26322890
- SERPINE1: ExTRI2; PMID 17159355, 8823440
- PLIN2: ExTRI2; PMID 21209008
- NUP62: ExTRI2 (0 up, 2 down); PMID 36908130, 25365634
- ESR1 (estrogen receptor 1): ExTRI2, NTNU Curated (1 up, 1 down); PMID 23744764, 35018235
- RXRA: ExTRI2 (0 up, 2 down); PMID 9551973, 22279938, 15331595, 15509776
- POU5F1: ExTRI2; PMID 23097629
- IL5: ExTRI2; PMID 21948983
- REN: ExTRI2, GEREDB (1 up, 13 down); PMID 17687191, 17622742, 21521263, 24694551, 24597598, 16555680, 19034301, 22075270 and 11 more
- CCL18: ExTRI2 (0 up, 2 down); PMID 29850544
- WNT4: ExTRI2; PMID 26820714
- MIR193A: ExTRI2 (0 up, 3 down); PMID 29357419, 30201495, 32316697
- TNF: ExTRI2 (1 up, 9 down); PMID 30326825, 31381163, 28573424, 8823440, 27998003, 24661536, 30273386, 17397543 and 3 more
- KLK3: NTNU Curated; PMID 16508948
- AQP4 (aquaporin 4): ExTRI2; PMID 24844966
- MSX2: ExTRI2; PMID 22536373
- ANG: ExTRI2; PMID 24196349
- THBS1: ExTRI2 (0 up, 2 down); PMID 17159355, 35339636, 8823440
- H19 (H19 imprinted maternally expressed transcript): ExTRI2 (1 up, 1 down); PMID 28189050, 30815865
- COL10A1: ExTRI2 (1 up, 1 down); PMID 22393163
- LGALS4: ExTRI2; PMID 28027912
- NPPA: ExTRI2, NTNU Curated (1 up, 7 down); PMID 15837528, 9622151, 8579609, 16555680, 27561793
- IL1A: ExTRI2; PMID 17397543
- CEBPA: ExTRI2 (1 up, 2 down); PMID 20431345, 25341288, 29966306, 27245430, 18254883
- LYZ: ExTRI2; PMID 25080448
- RPSA: ExTRI2; PMID 24641763
- ACTA2: ExTRI2; PMID 37612333, 25326845
- ACACA: ExTRI2; PMID 32045698
- TFRC: ExTRI2; PMID 34953963
- SLC9A3: ExTRI2; PMID 18832438
- MMP9: ExTRI2 (0 up, 2 down); PMID 17275288, 31167402, 21300024
- CLDN15: ExTRI2 (5 up, 1 down); PMID 33690841
- CALCA: ExTRI2 (0 up, 2 down); PMID 24783016
- TYMS (thymidylate synthetase): ExTRI2; PMID 30923017
- HAS2: ExTRI2; PMID 32774770
- SRA1: ExTRI2; PMID 25801026
- KCNE4: ExTRI2; PMID 37569725
- JAK1: ExTRI2; PMID 37633235
- IRF7: ExTRI2; PMID 36443525
- ICAM1: ExTRI2 (0 up, 2 down); PMID 26322890
- CASP9: ExTRI2 (1 up, 1 down); PMID 22393163
- TIMP3: ExTRI2; PMID 17275288
- PNPLA2: ExTRI2; PMID 27245430
- GLI2: ExTRI2; PMID 21814234
- CCL5: ExTRI2; PMID 18525004, 29731660
- CCL3: ExTRI2; PMID 17397543
- NLRP3: ExTRI2 (2 up, 4 down); PMID 33259938, 31866999, 37361896, 34536747
- DNM3: ExTRI2; PMID 27693451
- FURIN: ExTRI2 (0 up, 2 down); PMID 37681408
- YY1: ExTRI2; PMID 32316697
- RET: ExTRI2 (0 up, 2 down); PMID 29018141
- BBC3: ExTRI2 (0 up, 3 down); PMID 23945234, 29335479, 30813930, 30864841
- TPM3: ExTRI2; PMID 24641763
- TP53: ExTRI2 (2 up, 7 down); PMID 28069388, 18509362, 22322599, 29335479, 19500727
- LIN28A: NTNU Curated; PMID 23188821
- MMP13: ExTRI2 (1 up, 2 down); PMID 22393163, 24041718, 30641101, 29377305, 37200907
- AKT1: ExTRI2 (1 up, 1 down); PMID 31497671, 23470620
- PPARG: ExTRI2 (5 up, 7 down); PMID 23407790, 26429395, 25341288, 25296887, 25961000, 17212358, 27932380, 18254883 and 3 more
- EZH2: NTNU Curated; PMID 23424038
- PHEX: ExTRI2, GEREDB, NTNU Curated (1 up, 2 down); PMID 20227497, 15337762, 33553988

Targets with no sign in the literature, given a positive sign by the database's default rules (140):
- ABCA12 (ATP binding cassette subfamily A member 12): NTNU Curated; PMID 17611579
- ADGRE5 (adhesion G protein-coupled receptor E5): ExTRI2; PMID 24854954
- ADIPOQ (adiponectin, C1Q and collagen domain containing): ExTRI2; PMID 27672714, 25037058
- ADM (adrenomedullin): ExTRI2; PMID 37688783
- AGPAT2 (1-acylglycerol-3-phosphate O-acyltransferase 2): ExTRI2; PMID 32213983
- AKR1C3 (aldo-keto reductase family 1 member C3): ExTRI2; PMID 17627817
- ALPP (alkaline phosphatase, placental): ExTRI2; PMID 21458526, 26078251
- AMH (anti-Mullerian hormone): ExTRI2, HTRI, TRRUST, DoRothEA_A; PMID 19056816, 31089932
- ANGPTL4 (angiopoietin like 4): ExTRI2; PMID 30905785
- AQP3 (aquaporin 3 (Gill blood group)): ExTRI2; PMID 32213983
- ASPN (asporin): ExTRI2; PMID 31837573
- ATG4B (autophagy related 4B cysteine peptidase): ExTRI2; PMID 26121239
- BAZ1B (bromodomain adjacent to zinc finger domain 1B): ExTRI2; PMID 22561756
- BCL6 (BCL6 transcription repressor): ExTRI2; PMID 25482012, 35091793
- BMP3 (bone morphogenetic protein 3): ExTRI2; PMID 10088719
- CA2 (carbonic anhydrase 2): ExTRI2, GEREDB; PMID 9553126, 18287084
- CALR (calreticulin): ExTRI2; PMID 16325216
- CAMK2N2 (calcium/calmodulin dependent protein kinase II inhibitor 2): ExTRI2; PMID 30559663
- CASP14 (caspase 14): ExTRI2; PMID 22782502
- CBS (cystathionine beta-synthase): ExTRI2; PMID 21898591
- CDH5 (cadherin 5): ExTRI2; PMID 30409076
- CDKN1C (cyclin dependent kinase inhibitor 1C): ExTRI2; PMID 24880896
- CDS1 (CDP-diacylglycerol synthase 1): ExTRI2; PMID 32213983
- CEACAM1 (CEA cell adhesion molecule 1): ExTRI2; PMID 20227497
- CGB5 (chorionic gonadotropin subunit beta 5): ExTRI2; PMID 18211694
- CHD1L (chromodomain helicase DNA binding protein 1 like): ExTRI2; PMID 18821289
- CILP (cartilage intermediate layer protein): ExTRI2; PMID 30959822
- CORO1A (coronin 1A): ExTRI2; PMID 18327422, 24880896
- CRH (corticotropin releasing hormone): ExTRI2; PMID 34603779
- CSH2 (chorionic somatomammotropin hormone 2): ExTRI2; PMID 7589779
- CSTA (cystatin A): ExTRI2; PMID 12682854
- CTLA4 (cytotoxic T-lymphocyte associated protein 4): ExTRI2; PMID 17130562
- CTSD (cathepsin D): ExTRI2; PMID 24880896
- CYP19A1 (cytochrome P450 family 19 subfamily A member 1): ExTRI2, NTNU Curated; PMID 23085504
- CYP21A2 (cytochrome P450 family 21 subfamily A member 2): ExTRI2; PMID 37747642
- CYP27A1 (cytochrome P450 family 27 subfamily A member 1): ExTRI2; PMID 28526240
- CYP2R1 (cytochrome P450 family 2 subfamily R member 1): ExTRI2; PMID 31001917
- CYP3A43 (cytochrome P450 family 3 subfamily A member 43): ExTRI2; PMID 24242708
- DEPTOR (DEP domain containing MTOR interacting protein): ExTRI2; PMID 26121239
- DGAT1 (diacylglycerol O-acyltransferase 1): ExTRI2; PMID 32213983, 26429397
- DHCR24 (24-dehydrocholesterol reductase): ExTRI2; PMID 34338991
- DNMT1 (DNA methyltransferase 1): ExTRI2; PMID 37574128
- DRD1 (dopamine receptor D1): ExTRI2; PMID 23042374
- DUSP1 (dual specificity phosphatase 1): ExTRI2; PMID 22301548
- DYSF (dysferlin): ExTRI2; PMID 22910291
- EFNB2 (ephrin B2): ExTRI2; PMID 30959822
- ELF4 (E74 like ETS transcription factor 4): ExTRI2; PMID 25482012
- ELL (elongation factor for RNA polymerase II): DoRothEA_A
- ELOVL3 (ELOVL fatty acid elongase 3): ExTRI2; PMID 26488808
- FETUB (fetuin B): ExTRI2; PMID 29684480
- FOLR1 (folate receptor alpha): ExTRI2; PMID 28885847
- FRMD6 (FERM domain containing 6): ExTRI2; PMID 27454520
- G0S2 (G0/G1 switch 2): ExTRI2; PMID 24202443
- G6PD (glucose-6-phosphate dehydrogenase): ExTRI2, HTRI; PMID 18348143
- GALNT12 (polypeptide N-acetylgalactosaminyltransferase 12): ExTRI2; PMID 30959822
- GJB2 (gap junction protein beta 2): ExTRI2; PMID 18259074
- GPRC5A (G protein-coupled receptor class C group 5 member A): ExTRI2; PMID 19279407
- GRIA3 (glutamate ionotropic receptor AMPA type subunit 3): ExTRI2; PMID 30559663
- GRIN2A (glutamate ionotropic receptor NMDA type subunit 2A): ExTRI2; PMID 30559663
- GTF2B (general transcription factor IIB): ExTRI2; PMID 8579895
- HBB (hemoglobin subunit beta): ExTRI2; PMID 10101249
- HGF (hepatocyte growth factor): ExTRI2; PMID 16164627
- HLA-A (major histocompatibility complex, class I, A): ExTRI2; PMID 19956544
- HM13 (histocompatibility minor 13): ExTRI2; PMID 11980721
- HPCA (hippocalcin): ExTRI2; PMID 16623997
- HSD17B2 (hydroxysteroid 17-beta dehydrogenase 2): ExTRI2; PMID 24242708, 17627817
- HSD17B4 (hydroxysteroid 17-beta dehydrogenase 4): ExTRI2; PMID 17627817
- HSPA1B (heat shock protein family A (Hsp70) member 1B): ExTRI2; PMID 24222043
- HSPB1 (heat shock protein family B (small) member 1): ExTRI2; PMID 8694856
- ID1 (inhibitor of DNA binding 1): ExTRI2; PMID 26934299
- IFI27 (interferon alpha inducible protein 27): HTRI; PMID 16518840
- IL23A (interleukin 23 subunit alpha): ExTRI2; PMID 31887550
- IL33 (interleukin 33): ExTRI2; PMID 34884710
- IRF8 (interferon regulatory factor 8): ExTRI2; PMID 20736230
- JAK2 (Janus kinase 2): ExTRI2; PMID 32497792
- KCNJ10 (potassium inwardly rectifying channel subfamily J member 10): ExTRI2; PMID 18259074
- KLK6 (kallikrein related peptidase 6): ExTRI2; PMID 19729047
- LGALS1 (galectin 1): ExTRI2; PMID 7589779
- LINC00511 (long independently transcribed non-coding RNA 511): ExTRI2; PMID 35279108, 31187385
- LMNA (lamin A/C): ExTRI2; PMID 27145372
- LPGAT1 (lysophosphatidylglycerol acyltransferase 1): ExTRI2; PMID 32213983
- LSS (lanosterol synthase): ExTRI2; PMID 8900396
- MALAT1 (metastasis associated lung adenocarcinoma transcript 1): ExTRI2; PMID 35279108
- MAT1A (methionine adenosyltransferase 1A): ExTRI2; PMID 32213983
- MBD2 (methyl-CpG binding domain protein 2): ExTRI2; PMID 21890490
- MCM7 (minichromosome maintenance complex component 7): ExTRI2, NTNU Curated; PMID 21088000
- MED1 (mediator complex subunit 1): ExTRI2; PMID 37330071
- MIR498 (microRNA 498): ExTRI2; PMID 23055531
- MOGAT1 (monoacylglycerol O-acyltransferase 1): ExTRI2; PMID 32213983
- MSX1 (msh homeobox 1): ExTRI2; PMID 15225812
- MUC17 (mucin 17, cell surface associated): ExTRI2; PMID 16737958
- NAT2 (N-acetyltransferase 2): ExTRI2; PMID 34867333
- NPEPPS (aminopeptidase puromycin sensitive): ExTRI2; PMID 16508948
- NPHS2 (NPHS2 stomatin family member, podocin): ExTRI2; PMID 33294462, 23123403
- NR1H2 (nuclear receptor subfamily 1 group H member 2): ExTRI2; PMID 19429425
- NR4A1 (nuclear receptor subfamily 4 group A member 1): ExTRI2; PMID 21752397
- NR4A3 (nuclear receptor subfamily 4 group A member 3): ExTRI2; PMID 21752397
- PCTP (phosphatidylcholine transfer protein): ExTRI2; PMID 32213983
- PDGFB (platelet derived growth factor subunit B): ExTRI2; PMID 23681781
- PDYN (prodynorphin): ExTRI2; PMID 25177835
- PEA15 (proliferation and apoptosis adaptor protein 15): ExTRI2; PMID 19382910
- PEX5 (peroxisomal biogenesis factor 5): ExTRI2; PMID 26121239
- PLAA (phospholipase A2 activating protein): ExTRI2; PMID 16325216
- PLAUR (plasminogen activator, urokinase receptor): ExTRI2; PMID 33671780
- PLSCR1 (phospholipid scramblase 1): ExTRI2; PMID 26121239
- PMF1 (polyamine modulated factor 1): TFactS
- POSTN (periostin): ExTRI2; PMID 31958633
- PPARGC1B (PPARG coactivator 1 beta): ExTRI2; PMID 27932380
- PRMT1 (protein arginine methyltransferase 1): ExTRI2; PMID 34710370
- PROS1 (protein S): ExTRI2; PMID 22038050
- PRR5 (proline rich 5): ExTRI2; PMID 26121239
- PSAT1 (phosphoserine aminotransferase 1): ExTRI2; PMID 34656907
- PTK2B (protein tyrosine kinase 2 beta): DoRothEA_A
- PTPN2 (protein tyrosine phosphatase non-receptor type 2): ExTRI2; PMID 29516520, 30246029, 20736230
- RGS1 (regulator of G protein signaling 1): ExTRI2; PMID 36192006
- SAT1 (spermidine/spermine N1-acetyltransferase 1): ExTRI2; PMID 33473175
- SESN1 (sestrin 1): ExTRI2; PMID 22989484
- SHROOM4 (shroom family member 4): ExTRI2; PMID 26121239
- SLC22A8 (solute carrier family 22 member 8): ExTRI2; PMID 29243851
- SLC27A2 (solute carrier family 27 member 2): ExTRI2; PMID 32213983
- SLC51A (solute carrier family 51 member A): ExTRI2; PMID 19562681
- SLC51B (SLC51 subunit beta): ExTRI2; PMID 19562681
- SLC6A12 (solute carrier family 6 member 12): ExTRI2; PMID 32213983
- SNHG16 (small nucleolar RNA host gene 16): ExTRI2; PMID 31187385
- SNHG6 (small nucleolar RNA host gene 6): ExTRI2; PMID 35279108, 31187385
- SOST (sclerostin): ExTRI2; PMID 28017524, 28887147
- SP1 (Sp1 transcription factor): HTRI; PMID 15064717
- SPON2 (spondin 2): ExTRI2; PMID 17547532
- SULT1C2 (sulfotransferase family 1C member 2): NTNU Curated; PMID 24335393
- TAGAP (T cell activation RhoGTPase activating protein): ExTRI2; PMID 36002290
- TCAIM (T cell activation inhibitor, mitochondrial): ExTRI2; PMID 35238167
- TCF3 (transcription factor 3): ExTRI2; PMID 22561756
- TGFBR1 (transforming growth factor beta receptor 1): ExTRI2; PMID 31763486
- TGFBR2 (transforming growth factor beta receptor 2): ExTRI2; PMID 31763486
- TRPC6 (transient receptor potential cation channel subfamily C member 6): ExTRI2; PMID 23385000
- UGT1A1 (UDP glucuronosyltransferase family 1 member A1): ExTRI2; PMID 31001917
- UPP1 (uridine phosphorylase 1): ExTRI2; PMID 29964038
- WNT5A (Wnt family member 5A): ExTRI2; PMID 38126094
- YIPF5 (Yip1 domain family member 5): ExTRI2; PMID 36916000
- ZMIZ1 (zinc finger MIZ-type containing 1): ExTRI2; PMID 33037402
